Inositol
Rattus norvegicus, Comparative Toxicogenomics Database, MeSH D007294

Interactions in context:
- Inositol inhibits the reaction [Glucose results in decreased expression of ATG7 protein] (PMID 35243728)
- Inositol inhibits the reaction [Glucose results in decreased expression of BECN1 protein] (PMID 35243728)
- Inositol inhibits the reaction [Glucose results in decreased expression of BNIP3L protein] (PMID 35243728)
- [Phytic Acid co-treated with Inositol] inhibits the reaction [Streptozocin results in decreased activity of CAT protein] (PMID 28757134)
- Inositol inhibits the reaction [Streptozocin affects the localization of CHAT protein] (PMID 2431858)
- Inositol inhibits the reaction [DDT results in increased activity of G6PD protein] (PMID 12667599)
- [Phytic Acid co-treated with Inositol] inhibits the reaction [Streptozocin results in decreased activity of G6PD protein] (PMID 28757134)
- IMPA1 protein affects the abundance of Inositol (PMID 11853098)
- Inositol inhibits the reaction [Glucose results in decreased lipidation of MAP1LC3B protein] (PMID 35243728)
- Inositol inhibits the reaction [Glucose results in decreased expression of NFE2L2 protein] (PMID 35243728)
- Inositol inhibits the reaction [Cyclic AMP results in increased activity of OAT protein] (PMID 2827574)
- Inositol inhibits the reaction [Glucose results in decreased expression of PHB2 protein] (PMID 35243728)
- Inositol inhibits the reaction [Glucose results in decreased expression of PINK1 protein] (PMID 35243728)
- Inositol inhibits the reaction [Glucose results in decreased expression of PPARGC1A protein] (PMID 35243728)
- Inositol inhibits the reaction [Glucose results in decreased expression of PRKN protein] (PMID 35243728)
- Inositol inhibits the reaction [Glucose results in decreased expression of SIRT1 protein] (PMID 35243728)
- Inositol inhibits the reaction [Glucose results in increased expression of SQSTM1 protein] (PMID 35243728)
- Inositol inhibits the reaction [Glucose results in decreased expression of TFAM protein] (PMID 35243728)

Effects on cell and tissue processes:
- [Phytic Acid co-treated with Inositol] inhibits the reaction [Streptozocin results in increased alkaline phosphatase activity], in Serum (PMID 28757134)
- [Carticaine affects amino acid metabolic process] which results in decreased abundance of Inositol, in Schwann Cells, Cell Line, Transformed (PMID 39580065)
- Inositol inhibits the reaction [Streptozocin results in decreased axo-dendritic transport], in Sciatic Nerve (PMID 2431858)
- [acetosulfame affects carbohydrate metabolic process] which results in decreased abundance of Inositol, in Feces (PMID 35588986)
- [ammonium 2,3,3,3-tetrafluoro-2-(heptafluoropropoxy)-propanoate affects carbohydrate metabolic process] which results in increased abundance of Inositol, in Liver (PMID 38583503)
- [Carticaine affects carbohydrate transport] which results in increased secretion of Inositol, in Schwann Cells, Cell Line, Transformed (PMID 39580065)
- [Phytic Acid co-treated with Inositol] inhibits the reaction [Streptozocin results in increased cholesterol biosynthetic process], in Serum (PMID 28757134)
- Inositol inhibits the reaction [[Streptozocin affects glomerular filtration] which results in decreased abundance of Creatinine], in Urine (PMID 35243728)
- Inositol inhibits the reaction [[Streptozocin affects glomerular filtration] which results in decreased abundance of Urea], in Urine (PMID 35243728)
- Inositol inhibits the reaction [[Streptozocin affects glomerular filtration] which results in increased abundance of Creatinine], in Serum (PMID 35243728)
- Inositol inhibits the reaction [Streptozocin results in increased glomerular filtration], in Kidney (PMID 7589874)
- [Phytic Acid co-treated with Inositol] inhibits the reaction [Streptozocin results in increased gluconeogenesis], in Blood (PMID 28757134)
- [Phytic Acid co-treated with Inositol] inhibits the reaction [Streptozocin results in decreased glutathione biosynthetic process], in Liver (PMID 28757134)
- [daidzein affects inositol metabolic process] which results in decreased abundance of Inositol, in Plasma (PMID 39954026)
- [ershiwuwei shanhu affects inositol metabolic process] which results in increased abundance of Inositol, in Kidney (PMID 34517062)
- [Genistein affects inositol metabolic process] which results in decreased abundance of Inositol, in Plasma (PMID 39954026)
- [[Vitamin E co-treated with Methomyl] affects inositol metabolic process] which results in decreased abundance of Inositol, in Urine (PMID 28425351)
- [Phytic Acid co-treated with Inositol] inhibits the reaction [Streptozocin results in decreased superoxide dismutase activity], in Liver (PMID 28757134)
- [Phytic Acid co-treated with Inositol] inhibits the reaction [Streptozocin results in increased triglyceride biosynthetic process], in Serum (PMID 28757134)
- [Phytic Acid co-treated with Inositol] inhibits the reaction [Streptozocin results in increased triglyceride biosynthetic process], in Liver (PMID 28757134)
